# Flutamide-type antiandrogen
KEGG drug group DG01624

Class
Antineoplastic
DG01591  Androgen receptor antagonist

Members
D00586  Flutamide (JP18/USP/INN)  <JP/US>
D00965  Nilutamide (USAN/INN)  <US>
D00961  Bicalutamide (JP18/USP/INN)  <JP/US>
D10218  Enzalutamide (JAN/USAN)  <JP/US>
D11040  Apalutamide (JAN/INN)  <JP/US>
D11045  Darolutamide (JAN/USAN/INN)  <JP/US>
D12303  Deutenzalutamide (USAN)

Comment
ATC code: L02BB
